Caption: The branched aerobic respiratory chain in Bacillus cereus. (a) Schematic representation of the electron transport chain in the cytoplasmic membrane. Menaquinone (Q) is reduced to menaquinol (QH2), electrons (e−) are transferred to cytochrome caa3, aa3, and cyd terminal oxidases to reduce oxygen to H2O. The resulting electrochemical gradient is used by ATP synthase to produce ATP. QH2 provides electrons to cytochrome caa3 (green) via cytochrome bc (purple) and cytochrome c (orange). Alternatively, electrons from QH2 can be delivered directly to cytochrome aa3 (blue) or cytochrome bd (pink) menaquinol oxidases, the latter is not a proton pump. Cytochromes caa3 and aa3 have four subunits encoded by the ctaCDEF and qoxABCD operons, respectively. Subunit I of both enzymes carries the electron-accepting heme a that delivers electrons to the active site—composed of heme a3 and a copper center (CuB). (b) Heme a synthesis pathway. Heme a synthesis is catalyzed by CtaB and CtaA—heme o and a synthases, respectively.
Paper: Heme A Synthase Deficiency Affects the Ability of Bacillus cereus to Adapt to a Nutrient-Limited Environment. Alice Chateau, et al. Int J Mol Sci. 2022 Feb;23(3):1033. PMC8835132, F1
Pathway figure: Heme A Synthase Deficiency Affects the Ability of Bacillus cereus to Adapt to a Nutrient-Limited Environment
